Organism: Homo sapiens
Category: Metabolite Pathway / Drug Action

Summary:
Cerivastatin inhibits cholesterol synthesis via the mevalonate pathway by inhibiting 3-hydroxy-3-methylglutaryl-coenzyme A (HMG-CoA) reductase. HMG-CoA reductase is the enzyme responsible for the conversion of HMG-CoA to mevalonic acid, the rate-limiting step of cholesterol synthesis by this pathway. Cerivastatin bears a chemical resemblance to the reduced HMG-CoA reaction intermediate that is formed during catalysis. Cerivastatin, like fluvastatin, atorvastatin and rosuvastatin, is one of the synthetically derived statins. Cholesterol biosynthesis accounts for approximately 80% of cholesterol in the body; thus, inhibiting this process can significantly lower cholesterol levels.

Proteins:
Squalene monooxygenase (SQLE, Q14534); Lysosomal acid lipase/cholesteryl ester hydrolase (LIPA, P38571); Sterol O-acyltransferase 1 (SOAT1, P35610); Acetyl-CoA acetyltransferase, cytosolic (ACAT2, Q9BWD1); Lanosterol 14-alpha demethylase (CYP51A1, Q16850); Sterol-4-alpha-carboxylate 3-dehydrogenase, decarboxylating (NSDHL, Q15738); Squalene synthase (FDFT1, P37268); Methylsterol monooxygenase 1 (MSMO1, Q15800); Delta(14)-sterol reductase (TM7SF2, O76062); Lathosterol oxidase (SC5D, O75845); Lanosterol synthase (LSS, P48449); 3-keto-steroid reductase (HSD17B7, P56937); Farnesyl pyrophosphate synthase (FDPS, P14324); Geranylgeranyl pyrophosphate synthase (GGPS1, O95749); Mevalonate kinase (MVK, Q03426); Isopentenyl-diphosphate Delta-isomerase 1 (IDI1, Q13907); 3-beta-hydroxysteroid-Delta(8),Delta(7)-isomerase (EBP, Q15125); Delta(24)-sterol reductase (DHCR24, Q15392); Phosphomevalonate kinase (PMVK, Q15126); Diphosphomevalonate decarboxylase (MVD, P53602); 3-hydroxy-3-methylglutaryl-coenzyme A reductase (HMGCR, P04035)

Metabolites:
(S)-2,3-Epoxysqualene; (S)-5-Diphosphomevalonic acid; 24,25-Dihydrolanosterol; 3-Hydroxy-3-methylglutaryl-CoA; 3-Keto-4-methylzymosterol; 4,4-Dimethyl-5a-cholesta-8,24-dien-3-b-ol; 4,4-Dimethyl-5a-cholesta-8-en-3b-ol; 4,4-Dimethylcholesta-8,14,24-trienol; 4a-Methylzymosterol; 4a-Methylzymosterol-4-carboxylic acid; 5a-Cholest-8-en-3b-ol; 5a-Cholesta-7,24-dien-3b-ol; 7-Dehydrocholesterol; 7-Dehydrodesmosterol; 8-Dehydrocholesterol; Acetoacetyl-CoA; Acetyl-CoA; Adenosine diphosphate; Adenosine triphosphate; Carbon dioxide; Cerivastatin; Cholesterol; Cholesterol Ester; Coenzyme A; Desmosterol; Dimethylallylpyrophosphate; Farnesyl pyrophosphate; Fatty acid; Formic acid; Geranyl-PP; Isopentenyl pyrophosphate; Lanosterol; Lathosterol; Mevalonic acid; Mevalonic acid-5P; NADP; NADPH; Oxygen; Phosphate; Pyrophosphate; Squalene; Vitamin D3; Water; Zymosterol intermediate 2

Steps:
1. 2 Acetyl-CoA <=> Acetoacetyl-CoA + Coenzyme A; enzyme: Acetyl-CoA acetyltransferase, cytosolic (ACAT2); EC 2.3.1.9; in Cytoplasm
2. Water + Acetoacetyl-CoA + Acetyl-CoA => 3-Hydroxy-3-methylglutaryl-CoA + Coenzyme A; in Cytoplasm
3. 3-Hydroxy-3-methylglutaryl-CoA + NADPH => NADP + Mevalonic acid + Coenzyme A; enzyme: 3-hydroxy-3-methylglutaryl-coenzyme A reductase (HMGCR); EC 1.1.1.34; in Endoplasmic Reticulum
4. Adenosine triphosphate + Mevalonic acid => Mevalonic acid-5P + Adenosine diphosphate; enzyme: Mevalonate kinase (MVK); EC 2.7.1.36; in Cytoplasm
5. Adenosine triphosphate + Mevalonic acid-5P => (S)-5-Diphosphomevalonic acid + Adenosine diphosphate; enzyme: Phosphomevalonate kinase (PMVK); EC 2.7.4.2; in Peroxisome
6. Adenosine triphosphate + (S)-5-Diphosphomevalonic acid => Carbon dioxide + Isopentenyl pyrophosphate + Adenosine diphosphate + Phosphate; enzyme: Diphosphomevalonate decarboxylase (MVD); EC 4.1.1.33; in Cytoplasm
7. Isopentenyl pyrophosphate <=> Dimethylallylpyrophosphate; enzyme: Isopentenyl-diphosphate Delta-isomerase 1 (IDI1); EC 5.3.3.2; in Peroxisome
8. Dimethylallylpyrophosphate + Isopentenyl pyrophosphate => Geranyl-PP + Pyrophosphate; enzyme: Farnesyl pyrophosphate synthase (FDPS), Geranylgeranyl pyrophosphate synthase (GGPS1); in Cytoplasm
9. Isopentenyl pyrophosphate + Geranyl-PP => Farnesyl pyrophosphate + Pyrophosphate; enzyme: Geranylgeranyl pyrophosphate synthase (GGPS1), Farnesyl pyrophosphate synthase (FDPS); in Cytoplasm
10. 2 Farnesyl pyrophosphate + NADPH => Squalene + 2 Pyrophosphate + NADP; enzyme: Squalene synthase (FDFT1); EC 2.5.1.21; in Endoplasmic Reticulum Membrane
11. Oxygen + Squalene + NADPH => Water + (S)-2,3-Epoxysqualene + NADP; enzyme: Squalene monooxygenase (SQLE); EC 1.14.13.132; in Endoplasmic Reticulum Membrane
12. (S)-2,3-Epoxysqualene => Lanosterol; enzyme: Lanosterol synthase (LSS); EC 5.4.99.7; in Cytoplasm
13. Lanosterol + NADPH <=> 24,25-Dihydrolanosterol + NADP; enzyme: Delta(24)-sterol reductase (DHCR24); EC 1.3.1.72; in Endoplasmic Reticulum Membrane
14. Lanosterol + 3 Oxygen + 3 NADPH => 4 Water + Formic acid + 4,4-Dimethylcholesta-8,14,24-trienol + 3 NADP; enzyme: Lanosterol 14-alpha demethylase (CYP51A1); EC 1.14.13.70; in Endoplasmic Reticulum Membrane
15. NADPH + 4,4-Dimethylcholesta-8,14,24-trienol => 4,4-Dimethyl-5a-cholesta-8,24-dien-3-b-ol + NADP; enzyme: Delta(14)-sterol reductase (TM7SF2); EC 1.3.1.70; in Endoplasmic Reticulum Membrane
16. 4,4-Dimethyl-5a-cholesta-8,24-dien-3-b-ol + 3 Oxygen + 3 NADPH => 4 Water + 4a-Methylzymosterol-4-carboxylic acid + 3 NADP; enzyme: Methylsterol monooxygenase 1 (MSMO1); EC 1.14.13.72; in Endoplasmic Reticulum Membrane
17. 4a-Methylzymosterol-4-carboxylic acid + NADP => Carbon dioxide + NADPH + 3-Keto-4-methylzymosterol; enzyme: Sterol-4-alpha-carboxylate 3-dehydrogenase, decarboxylating (NSDHL); EC 1.1.1.170; in Endoplasmic Reticulum Membrane
18. NADPH + 3-Keto-4-methylzymosterol => 4a-Methylzymosterol + NADP; enzyme: 3-keto-steroid reductase (HSD17B7); in Endoplasmic Reticulum Membrane
19. 4a-Methylzymosterol => Zymosterol intermediate 2; spontaneous; in Cytoplasm
20. Zymosterol intermediate 2 + NADPH => 5a-Cholest-8-en-3b-ol + NADP; enzyme: Delta(24)-sterol reductase (DHCR24); EC 1.3.1.72; in Endoplasmic Reticulum Membrane
21. Zymosterol intermediate 2 => 5a-Cholesta-7,24-dien-3b-ol; enzyme: 3-beta-hydroxysteroid-Delta(8),Delta(7)-isomerase (EBP); EC 5.3.3.5; in Endoplasmic Reticulum Membrane
22. 5a-Cholesta-7,24-dien-3b-ol + NADPH <=> Lathosterol + NADP; enzyme: Delta(24)-sterol reductase (DHCR24); EC 1.3.1.72; in Endoplasmic Reticulum Membrane
23. Oxygen + Lathosterol + NADPH <=> 2 Water + 7-Dehydrocholesterol + NADP; enzyme: Lathosterol oxidase (SC5D); EC 1.14.21.6; in Endoplasmic Reticulum Membrane
24. 7-Dehydrocholesterol => Vitamin D3; spontaneous; in Cytoplasm
25. 7-Dehydrocholesterol => 8-Dehydrocholesterol; spontaneous; in Cytoplasm
26. NADPH + 7-Dehydrocholesterol => Cholesterol + NADP; enzyme: 3-beta-hydroxysteroid-Delta(8),Delta(7)-isomerase (EBP); EC 5.3.3.5; in Endoplasmic Reticulum Membrane
27. Cholesterol + Fatty acid => Water + Cholesterol Ester; enzyme: Sterol O-acyltransferase 1 (SOAT1) in Peroxisome, Lysosomal acid lipase/cholesteryl ester hydrolase (LIPA); EC 3.1.1.13; in Lysosome
28. Lathosterol => 5a-Cholest-8-en-3b-ol; enzyme: 3-beta-hydroxysteroid-Delta(8),Delta(7)-isomerase (EBP); EC 5.3.3.5; in Endoplasmic Reticulum Membrane
29. 5a-Cholesta-7,24-dien-3b-ol => 7-Dehydrodesmosterol; in Cytoplasm
30. 7-Dehydrodesmosterol + NADPH <=> 7-Dehydrocholesterol + NADP; enzyme: Delta(24)-sterol reductase (DHCR24); EC 1.3.1.72; in Endoplasmic Reticulum Membrane
31. 7-Dehydrodesmosterol => Desmosterol; in Cytoplasm
32. Desmosterol + NADPH <=> Cholesterol + NADP; enzyme: Delta(24)-sterol reductase (DHCR24); EC 1.3.1.72; in Endoplasmic Reticulum Membrane
33. 4,4-Dimethyl-5a-cholesta-8,24-dien-3-b-ol + NADPH => 4,4-Dimethyl-5a-cholesta-8-en-3b-ol + NADP; enzyme: Delta(24)-sterol reductase (DHCR24); EC 1.3.1.72; in Endoplasmic Reticulum Membrane

Regulation:
Inhibition (-): 3-hydroxy-3-methylglutaryl-coenzyme A reductase (HMGCR) [Endoplasmic Reticulum]; Cerivastatin [Cytosol]; Cerivastatin inhibition of 3-hydroxy-3-methylglutaryl-coenzyme A reductase

Linked pathways:
Cerivastatin inhibition of 3-hydroxy-3-methylglutaryl-coenzyme A reductase; Butyrate Metabolism (SMP0000073) via Acetoacetyl-CoA; Valine, Leucine, and Isoleucine Degradation (SMP0000032) via Acetyl-CoA; Bile Acid Biosynthesis (SMP0000035) via Cholesterol; Fatty Acid Metabolism (SMP0000051) via Acetyl-CoA; Tryptophan Metabolism (SMP0000063) via Acetyl-CoA; Pyruvate Metabolism (SMP0000060) via Acetoacetyl-CoA, Acetyl-CoA; Steroidogenesis (SMP0000130) via Cholesterol

References:
PMID 12590887, PMID 22989091, PMID 2991281, PMID 14702039, PMID 7911016, PMID 14574404, PMID 1358203, PMID 7913309, PMID 11313768

Pathway: Cerivastatin Action Pathway (SMP0000111, PW000271)